Interferon alpha-6 (gene IFNA6, UniProt P05013, HMDBP14016); also called IFN-alpha-6, Interferon alpha-54, Interferon alpha-K, LeIF K

Organism: Homo sapiens
Specific function: Produced by macrophages, IFN-alpha have antiviral activities. Interferon stimulates the production of two enzymes: a protein kinase and an oligoadenylate synthetase.
Domains: Interferon (PF00143)

Pathways:
Autoimmune thyroid disease (map05320); Coronavirus disease - COVID-19 (map05171); Cytokine-cytokine receptor interaction (map04060); Cytosolic DNA-sensing pathway (map04623); Epstein-Barr virus infection (map05169); Hepatitis B (map05161); Hepatitis C (map05160); Herpes simplex virus 1 infection (map05168); Human cytomegalovirus infection (map05163); Human immunodeficiency virus 1 infection (map05170); Human papillomavirus infection (map05165); Influenza A (map05164); JAK-STAT signaling pathway (map04630); Kaposi sarcoma-associated herpesvirus infection (map05167); Lipid and atherosclerosis (map05417); Measles (map05162); Natural killer cell mediated cytotoxicity (map04650); Necroptosis (map04217); NOD-like receptor signaling pathway (map04621); PI3K-Akt signaling pathway (map04151); RIG-I-like receptor signaling pathway (map04622); Toll-like receptor signaling pathway (map04620); Tuberculosis (map05152)

Associated metabolites:
Oligoadenylate

Gene Ontology:
Biological process: response to exogenous dsRNA; cytokine-mediated signaling pathway; type I interferon-mediated signaling pathway; B cell proliferation; adaptive immune response; natural killer cell activation involved in immune response; defense response to virus; T cell activation involved in immune response; positive regulation of peptidyl-serine phosphorylation of STAT protein; B cell differentiation; blood coagulation; humoral immune response
Cellular component: extracellular region; extracellular space
Molecular function: type I interferon receptor binding; cytokine activity

References:
PMID 15489334, PMID 15164053, PMID 15340161, PMID 4057246